superpathway of heme biosynthesis from uroporphyrinogen-III (PWY0-1415)

Organism: Pseudomonas aeruginosa PAO1
Source: PAMDB

Proteins:
Coproporphyrinogen-III oxidase, aerobic (hemF, PA0024); Ferrochelatase (hemH, PA4655); Uroporphyrinogen decarboxylase (hemE, PA5034); Oxygen-independent coproporphyrinogen-III oxidase (hemN, PA1546); Oxygen-independent coproporphyrinogen-III oxidase-like protein yggW (yggW, PA0386)

Metabolites:
S-adenosyl-L-methionine; L-methionine; 5%27-deoxyadenosine; H2O; protoheme+IX; oxygen; protoporphyrinogen+IX; protoporphyrin+IX; hydrogen+peroxide; H+; uroporphyrinogen-III; coproporphyrinogen+III; CO2